MNXR206922: reaction in the MetaNetX namespace

Reaction: Sulfinpyrazone (MNXM1560759) [side 1] = Sulfinpyrazone (MNXM1560759) [side 2]
Mass and charge balanced. Transport between compartments.
Compounds:
- Sulfinpyrazone (MNXM1560759; vmhM:spz), C23H19N2O3S, charge -1, SMILES O=C1[C-](CCS(=O)C2=CC=CC=C2)C(=O)N(C2=CC=CC=C2)N1C1=CC=CC=C1

The same reaction in each source database:
- VMH SPZte: Sulfinpyrazone [cytosol] => Sulfinpyrazone [extracellular]
- VMH SPZtepp: Sulfinpyrazone [cytosol] => Sulfinpyrazone [periplasm]
- VMH SPZtex: Sulfinpyrazone [extracellular] => Sulfinpyrazone [periplasm]
